Regulator: CBX2 (chromobox 2)
Species: Homo sapiens
Database: CollecTRI2
Regulator class: DNA-binding transcription factor
Content: signed links from curated resources and from text mining of abstracts (ExTRI2); counts in brackets are statements of an increase or a decrease

Activated targets (16):
- MAPK14 (mitogen-activated protein kinase 14): ExTRI2; PMID 19494016
- CEP55 (centrosomal protein 55): ExTRI2; PMID 37980163
- CXCL13 (C-X-C motif chemokine ligand 13): ExTRI2; PMID 37422020
- CREB1 (cAMP responsive element binding protein 1): ExTRI2 (3 up, 0 down); PMID 19494016, 34878888
- PLAGL1 (PLAG1 like zinc finger 1): ExTRI2; PMID 36751888
- AKT1 (AKT serine/threonine kinase 1): ExTRI2; PMID 34709960
- ALDH3A1 (aldehyde dehydrogenase 3 family member A1): ExTRI2; PMID 30478317
- MEIS2 (Meis homeobox 2): ExTRI2; PMID 24374176
- HOXD11 (homeobox D11): ExTRI2; PMID 10926763
- NR5A1 (nuclear receptor subfamily 5 group A member 1): ExTRI2; PMID 15899914
- CTNNB1 (catenin beta 1): ExTRI2; PMID 37980163
- SF1 (splicing factor 1): ExTRI2; PMID 15899914
- RAC1 (Rac family small GTPase 1): ExTRI2; PMID 16051870
- SRY (sex determining region Y): ExTRI2 (3 up, 0 down); PMID 22186409, 31116734, 19361780
- IFNB1 (interferon beta 1): ExTRI2 (2 up, 0 down); PMID 30357595
- WTIP (WT1 interacting protein): ExTRI2; PMID 31258779

Repressed targets (16):
- CDH1 (cadherin 1): ExTRI2; PMID 20832727
- CDKN1A (cyclin dependent kinase inhibitor 1A): ExTRI2; PMID 28992316, 23349393
- CDKN2A (cyclin dependent kinase inhibitor 2A): ExTRI2; PMID 18275833, 29453249, 19462008
- CEBPA (CCAAT enhancer binding protein alpha): ExTRI2 (0 up, 2 down); PMID 36112959
- EGFR (epidermal growth factor receptor): ExTRI2; PMID 25656847
- FOXP3 (forkhead box P3): ExTRI2 (0 up, 2 down); PMID 22896699
- GATA6 (GATA binding protein 6): ExTRI2; PMID 24046324
- KISS1 (KiSS-1 metastasis suppressor): ExTRI2; PMID 31745224
- LHX4 (LIM homeobox 4): ExTRI2; PMID 31745224
- NKX2-8 (NK2 homeobox 8): ExTRI2 (0 up, 3 down); PMID 37790495
- PDS5A (PDS5 cohesin associated factor A): ExTRI2; PMID 38071364
- RBL2 (RB transcriptional corepressor like 2): ExTRI2 (0 up, 2 down); PMID 35884550
- SIAH2 (siah E3 ubiquitin protein ligase 2): ExTRI2 (1 up, 2 down); PMID 36780970
- SOX2 (SRY-box transcription factor 2): ExTRI2 (0 up, 2 down); PMID 23673358
- TCF7L1 (transcription factor 7 like 1): ExTRI2; PMID 36621979
- ZDBF2 (zinc finger DBF-type containing 2): ExTRI2; PMID 27841881

Targets with no sign in the literature, given a positive sign by the database's default rules (22):
- TGFB1 (transforming growth factor beta 1): ExTRI2; PMID 31745224
- ATOH1 (atonal bHLH transcription factor 1): ExTRI2; PMID 22315224
- BMP15 (bone morphogenetic protein 15): ExTRI2; PMID 31745224
- LEF1 (lymphoid enhancer binding factor 1): ExTRI2; PMID 31116734
- PTGER2 (prostaglandin E receptor 2): ExTRI2; PMID 31745224
- AVP (arginine vasopressin): ExTRI2; PMID 24599304
- CBX1 (chromobox 1): ExTRI2; PMID 22226355
- TFPI2 (tissue factor pathway inhibitor 2): ExTRI2; PMID 18480470
- YAP1 (Yes1 associated transcriptional regulator): ExTRI2; PMID 33313949
- FSHR (follicle stimulating hormone receptor): ExTRI2; PMID 31745224
- PGR (progesterone receptor): ExTRI2; PMID 36407101
- AKR1C1 (aldo-keto reductase family 1 member C1): ExTRI2; PMID 31745224
- GATA3 (GATA binding protein 3): ExTRI2; PMID 27912316
- POF1B (POF1B actin binding protein): ExTRI2; PMID 31745224
- ESR1 (estrogen receptor 1): ExTRI2; PMID 31745224
- MAP3K15 (mitogen-activated protein kinase kinase kinase 15): ExTRI2; PMID 31745224
- DRAM1 (DNA damage regulated autophagy modulator 1): ExTRI2; PMID 36380631
- HOXA13 (homeobox A13): ExTRI2; PMID 31745224
- DKK1 (dickkopf Wnt signaling pathway inhibitor 1): ExTRI2; PMID 31745224
- KIT (KIT proto-oncogene, receptor tyrosine kinase): ExTRI2; PMID 28746865
- BMP2 (bone morphogenetic protein 2): ExTRI2; PMID 31745224
- NRG1 (neuregulin 1): ExTRI2; PMID 31745224
